Reaction: 20-hydroxy-(5Z,8Z,11Z,14Z,17Z)-eicosapentaenoate (MNXM146903) + an oxidized flavin (MNXM729100) + H2O (WATER) = (5Z,8Z,11Z,14Z,17Z)-eicosapentaenoate (MNXM727959) + a reduced flavin (MNXM728238) + O2 (MNXM735438)
Not balanced or not checked.
Compounds:
- 20-hydroxy-(5Z,8Z,11Z,14Z,17Z)-eicosapentaenoate (MNXM146903; chebi:76639), C20H29O3, charge -1, SMILES O=C([O-])CCC/C=C\C/C=C\C/C=C\C/C=C\C/C=C\CCO
- an oxidized flavin (MNXM729100; chebi:60531), C12H8N4O2*, charge -1, SMILES [*]N1C2=CC(C)=C(C)C=C2N=C2C(=O)[N-]C(=O)N=C21
- H2O (WATER; mnx:WATER), H2O, charge 0, SMILES [H]O[H]
- (5Z,8Z,11Z,14Z,17Z)-eicosapentaenoate (MNXM727959; chebi:58562), C20H29O2, charge -1, SMILES CC/C=C\C/C=C\C/C=C\C/C=C\C/C=C\CCCC(=O)[O-]
- a reduced flavin (MNXM728238; chebi:62787), C12H11N4O2*, charge 0, SMILES [*]N1C2=CC(C)=C(C)C=C2NC2=C1NC(=O)NC2=O
- O2 (MNXM735438; chebi:15379), O2, charge 0, SMILES O=O

The same reaction in each source database:
- MetaCyc: (5Z,8Z,11Z,14Z,17Z)-icosapentaenoate + a reduced [NADPH-hemoprotein reductase] + dioxygen => 20-HEPE + an oxidized [NADPH-hemoprotein reductase] + H2O

Names: docosahexaenoic acid omega-hydroxylase
EC numbers: 1.14.14.79 (docosahexaenoic acid omega-hydroxylase)
Source identifiers: MetaCyc RXN-23561
MetaNetX MNXR200124
